A KEGG ortholog group

## Functional classification
KEGG Orthology (KO) > Brite Hierarchies > Protein families: genetic information processing > Transcription factors
Transcription factors > Prokaryotic type > Helix-turn-helix > PadR family

This ortholog is PadR family transcriptional regulator, activator of gas vesicle formation.
KEGG ortholog K23305
Symbol: gvpE

## Cross-references
COG: COG1695

## References
Hofacker A et al. GvpE- and GvpD-mediated transcription regulation of the p-gvp genes encoding gas vesicles in Halobacterium salinarum. Microbiology 150:1829-38 (2004) doi:10.1099/mic.0.27078-0
